Pathway figure: Macrophages with high expression of PD-1 inhibit their anti-tumor immune function
Paper: PD-1 regulates the anti-tumor immune function of macrophages through JAK2-STAT3 signaling pathway in colorectal cancer tumor microenvironment. Han Jiang, et al. J Transl Med. 2025;23(NA). PMC12048993, F7
Text mining of the figure suggests these Homo sapiens genes: TAM, JAK2, STAT3

Caption: Macrophages with high expression of PD-1 inhibit their anti-tumor immune function. (A) Tumor progression is closely related to the expression of PD-1 in macrophages, and macrophages with high PD-1 expression generally show M2 polarization, phagocytosis damage, and IFN-γ signaling protein synthesis block. Meanwhile, JAK2-STAT3 signaling pathway is considered to be a key signaling pathway for macrophage dysfunction. Macrophages can regulate macrophage polarization and signal protein synthesis through this pathway to promote tumor progression. The images are drawn by Adobe Illustrator software. IFN-γ: Interferon-γ; PD-1: Programmed Death-1
